SLC37A1 (Homo sapiens): relations recorded in HumanCyc
These relations were computed from reaction records, so a cited paper may support only one of the underlying steps.

SLC37A1 catalyses a step that precedes the step catalysed by GPAM; GPAT2; GPAT3; GPAT4; PGS1.
SLC37A1 controls transport of the chemical sn-glycerol 3-phosphate(2-).